Proposed protective pathway by E-LP against glutamate-induced apoptosis in RGCs
A Potential Neuroprotective Role of Apolipoprotein E-containing Lipoproteins through Low Density Lipoprotein Receptor-related Protein 1 in Normal Tension Glaucoma. Hideki Hayashi, et al. J Biol Chem. 2012 Jul 20;287(30):25395-25406. PMC3408193, F9

Proposed protective pathway by E-LP against glutamate-induced apoptosis in RGCs. E-LPs protect RGCs from glutamate-induced apoptosis via an LRP1-mediated signaling pathway. Glutamate (Glu) induces the elevation of intracellular Ca2+ and activates calpain and calcineurin (CaN). Calcineurin dephosphorylates phospho (P)-Bax and leads to mitochondrion (cytochrome c; Cyt c)-mediated and caspase (Casp)-dependent apoptosis. When E-LPs bind to LRP1, the formation of an LRP1-NMDA receptor (NMDAR) complex is promoted and attenuates the elevation of intracellular Ca2+ caused by glutamate. Thus, RGCs are protected from neurodegeneration. In addition, binding of E-LPs to LRP1 activates phospholipase Cγ1 (PLCγ1), and PKCδ then increases the phosphorylation (P) of the proapoptotic kinase GSK3β, thereby inactivating GSK3β. α2-Macroglobulin (a2M), directly or indirectly, interrupts the protective effect of E-LPs. PIP2, phosphatidylinositol 4,5-bisphosphate; IP3, inositol 1,4,5-trisphosphate; DAG, diacylglycerol.

Text mining of the figure suggests these Mus musculus genes: Lrp1, A2m, Plcg1, Gsk3b
